Cellulose (part 17 of 17)
Mus musculus, Comparative Toxicogenomics Database, MeSH D002482

- [perfluorooctane sulfonic acid co-treated with Cellulose] results in decreased expression of UOX mRNA (PMID 36331819)
- [perfluorooctane sulfonic acid co-treated with Cellulose] results in decreased expression of UPF2 mRNA (PMID 36331819)
- [perfluorooctane sulfonic acid co-treated with Cellulose] results in increased expression of UPP2 mRNA (PMID 36331819)
- [perfluorooctane sulfonic acid co-treated with Cellulose] results in decreased expression of UPRT mRNA (PMID 36331819)
- [perfluorooctane sulfonic acid co-treated with Cellulose] results in increased expression of UQCC2 mRNA (PMID 36331819)
- [perfluorooctane sulfonic acid co-treated with Cellulose] results in increased expression of UQCC3 mRNA (PMID 36331819)
- [perfluorooctane sulfonic acid co-treated with Cellulose] results in increased expression of UQCRC1 mRNA (PMID 36331819)
- [perfluorooctane sulfonic acid co-treated with Cellulose] results in decreased expression of URAD mRNA (PMID 36331819)
- [perfluorooctane sulfonic acid co-treated with Cellulose] results in increased expression of USE1 mRNA (PMID 36331819)
- [perfluorooctane sulfonic acid co-treated with Cellulose] results in decreased expression of USF2 mRNA (PMID 36331819)
- [perfluorooctane sulfonic acid co-treated with Cellulose] results in decreased expression of USF3 mRNA (PMID 36331819)
- [perfluorooctane sulfonic acid co-treated with Cellulose] results in decreased expression of USO1 mRNA (PMID 36331819)
- [perfluorooctane sulfonic acid co-treated with Cellulose] results in decreased expression of USP12 mRNA (PMID 36331819)
- [perfluorooctane sulfonic acid co-treated with Cellulose] results in increased expression of USP14 mRNA (PMID 36331819)
- [perfluorooctane sulfonic acid co-treated with Cellulose] results in decreased expression of USP18 mRNA (PMID 36331819)
- [perfluorooctane sulfonic acid co-treated with Cellulose] results in increased expression of USP20 mRNA (PMID 36331819)
- [perfluorooctane sulfonic acid co-treated with Cellulose] results in decreased expression of USP24 mRNA (PMID 36331819)
- [perfluorooctane sulfonic acid co-treated with Cellulose] results in decreased expression of USP25 mRNA (PMID 36331819)
- [perfluorooctane sulfonic acid co-treated with Cellulose] results in decreased expression of USP36 mRNA (PMID 36331819)
- [perfluorooctane sulfonic acid co-treated with Cellulose] results in decreased expression of USP42 mRNA (PMID 36331819)
- [perfluorooctane sulfonic acid co-treated with Cellulose] results in decreased expression of USP45 mRNA (PMID 36331819)
- [perfluorooctane sulfonic acid co-treated with Cellulose] results in decreased expression of USP53 mRNA (PMID 36331819)
- [perfluorooctane sulfonic acid co-treated with Cellulose] results in decreased expression of USP6NL mRNA (PMID 36331819)
- [perfluorooctane sulfonic acid co-treated with Cellulose] results in decreased expression of USP9X mRNA (PMID 36331819)
- [perfluorooctane sulfonic acid co-treated with Cellulose] results in decreased expression of UVRAG mRNA (PMID 36331819)
- [perfluorooctane sulfonic acid co-treated with Cellulose] results in increased expression of UVSSA mRNA (PMID 36331819)
- [perfluorooctane sulfonic acid co-treated with Cellulose] results in increased expression of VAC14 mRNA (PMID 36331819)
- [perfluorooctane sulfonic acid co-treated with Cellulose] results in decreased expression of VAMP2 mRNA (PMID 36331819)
- [perfluorooctane sulfonic acid co-treated with Cellulose] results in increased expression of VANGL1 mRNA (PMID 36331819)
- [perfluorooctane sulfonic acid co-treated with Cellulose] results in increased expression of VARS1 mRNA (PMID 36331819)
- [perfluorooctane sulfonic acid co-treated with Cellulose] results in increased expression of VAT1 mRNA (PMID 36331819)
- [perfluorooctane sulfonic acid co-treated with Cellulose] results in increased expression of VCAM1 mRNA (PMID 36331819)
- [perfluorooctane sulfonic acid co-treated with Cellulose] results in increased expression of VCF1 mRNA (PMID 36331819)
- [perfluorooctane sulfonic acid co-treated with Cellulose] results in decreased expression of VCF2 mRNA (PMID 36331819)
- [perfluorooctane sulfonic acid co-treated with Cellulose] results in increased expression of VCP mRNA (PMID 36331819)
- [perfluorooctane sulfonic acid co-treated with Cellulose] results in increased expression of VCPKMT mRNA (PMID 36331819)
- [perfluorooctane sulfonic acid co-treated with Cellulose] results in increased expression of VDAC1 mRNA (PMID 36331819)
- [perfluorooctane sulfonic acid co-treated with Cellulose] results in decreased expression of VEGFA mRNA (PMID 36331819)
- [perfluorooctane sulfonic acid co-treated with Cellulose] results in increased expression of VEGFB mRNA (PMID 36331819)
- [perfluorooctane sulfonic acid co-treated with Cellulose] results in decreased expression of VEZF1 mRNA (PMID 36331819)
- [perfluorooctane sulfonic acid co-treated with Cellulose] results in increased expression of VEZT mRNA (PMID 36331819)
- [perfluorooctane sulfonic acid co-treated with Cellulose] results in decreased expression of VGLL4 mRNA (PMID 36331819)
- [perfluorooctane sulfonic acid co-treated with Cellulose] results in increased expression of VIM mRNA (PMID 36331819)
- [perfluorooctane sulfonic acid co-treated with Cellulose] results in decreased expression of VIPR1 mRNA (PMID 36331819)
- [perfluorooctane sulfonic acid co-treated with Cellulose] results in increased expression of VLDLR mRNA (PMID 36331819)
- [perfluorooctane sulfonic acid co-treated with Cellulose] results in decreased expression of VMA21 mRNA (PMID 36331819)
- [perfluorooctane sulfonic acid co-treated with Cellulose] results in decreased expression of VMN2R20 mRNA (PMID 36331819)
- [perfluorooctane sulfonic acid co-treated with Cellulose] results in increased expression of VMN2R3 mRNA (PMID 36331819)
- [perfluorooctane sulfonic acid co-treated with Cellulose] results in decreased expression of VMO1 mRNA (PMID 36331819)
- [perfluorooctane sulfonic acid co-treated with Cellulose] results in increased expression of VNN1 mRNA (PMID 36331819)
- [perfluorooctane sulfonic acid co-treated with Cellulose] results in increased expression of VNN3 mRNA (PMID 36331819)
- [perfluorooctane sulfonic acid co-treated with Cellulose] results in decreased expression of VPS13D mRNA (PMID 36331819)
- [perfluorooctane sulfonic acid co-treated with Cellulose] results in increased expression of VPS29 mRNA (PMID 36331819)
- [perfluorooctane sulfonic acid co-treated with Cellulose] results in decreased expression of VPS33A mRNA (PMID 36331819)
- [perfluorooctane sulfonic acid co-treated with Cellulose] results in decreased expression of VPS37A mRNA (PMID 36331819)
- [perfluorooctane sulfonic acid co-treated with Cellulose] results in decreased expression of VPS54 mRNA (PMID 36331819)
- [perfluorooctane sulfonic acid co-treated with Cellulose] results in increased expression of VSIG4 mRNA (PMID 36331819)
- [perfluorooctane sulfonic acid co-treated with Cellulose] results in decreased expression of VTN mRNA (PMID 36331819)
- [perfluorooctane sulfonic acid co-treated with Cellulose] results in decreased expression of VWA5A mRNA (PMID 36331819)
- [perfluorooctane sulfonic acid co-treated with Cellulose] results in decreased expression of VWCE mRNA (PMID 36331819)
- [perfluorooctane sulfonic acid co-treated with Cellulose] results in decreased expression of WAPL mRNA (PMID 36331819)
- [perfluorooctane sulfonic acid co-treated with Cellulose] results in increased expression of WARS1 mRNA (PMID 36331819)
- [perfluorooctane sulfonic acid co-treated with Cellulose] results in increased expression of WASHC1 mRNA (PMID 36331819)
- [perfluorooctane sulfonic acid co-treated with Cellulose] results in decreased expression of WBP1L mRNA (PMID 36331819)
- [perfluorooctane sulfonic acid co-treated with Cellulose] results in decreased expression of WDFY4 mRNA (PMID 36331819)
- [perfluorooctane sulfonic acid co-treated with Cellulose] results in decreased expression of WDHD1 mRNA (PMID 36331819)
- [perfluorooctane sulfonic acid co-treated with Cellulose] results in increased expression of WDR12 mRNA (PMID 36331819)
- [perfluorooctane sulfonic acid co-treated with Cellulose] results in increased expression of WDR18 mRNA (PMID 36331819)
- [perfluorooctane sulfonic acid co-treated with Cellulose] results in decreased expression of WDR26 mRNA (PMID 36331819)
- [perfluorooctane sulfonic acid co-treated with Cellulose] results in increased expression of WDR27 mRNA (PMID 36331819)
- [perfluorooctane sulfonic acid co-treated with Cellulose] results in increased expression of WDR3 mRNA (PMID 36331819)
- [perfluorooctane sulfonic acid co-treated with Cellulose] results in decreased expression of WDR33 mRNA (PMID 36331819)
- [perfluorooctane sulfonic acid co-treated with Cellulose] results in decreased expression of WDR37 mRNA (PMID 36331819)
- [perfluorooctane sulfonic acid co-treated with Cellulose] results in increased expression of WDR45 mRNA (PMID 36331819)
- [perfluorooctane sulfonic acid co-treated with Cellulose] results in decreased expression of WDR59 mRNA (PMID 36331819)
- [perfluorooctane sulfonic acid co-treated with Cellulose] results in decreased expression of WDR7 mRNA (PMID 36331819)
- [perfluorooctane sulfonic acid co-treated with Cellulose] results in increased expression of WDR73 mRNA (PMID 36331819)
- [perfluorooctane sulfonic acid co-treated with Cellulose] results in increased expression of WDR77 mRNA (PMID 36331819)
- [perfluorooctane sulfonic acid co-treated with Cellulose] results in decreased expression of WDR82 mRNA (PMID 36331819)
- [perfluorooctane sulfonic acid co-treated with Cellulose] results in increased expression of WDR83OS mRNA (PMID 36331819)
- [perfluorooctane sulfonic acid co-treated with Cellulose] results in increased expression of WDR89 mRNA (PMID 36331819)
- [perfluorooctane sulfonic acid co-treated with Cellulose] results in decreased expression of WDR91 mRNA (PMID 36331819)
- [perfluorooctane sulfonic acid co-treated with Cellulose] results in decreased expression of WDTC1 mRNA (PMID 36331819)
- [perfluorooctane sulfonic acid co-treated with Cellulose] results in increased expression of WEE1 mRNA (PMID 36331819)
- [perfluorooctane sulfonic acid co-treated with Cellulose] results in increased expression of WFDC17 mRNA (PMID 36331819)
- [perfluorooctane sulfonic acid co-treated with Cellulose] results in decreased expression of WFDC21 mRNA (PMID 36331819)
- [perfluorooctane sulfonic acid co-treated with Cellulose] results in increased expression of WFDC3 mRNA (PMID 36331819)
- [perfluorooctane sulfonic acid co-treated with Cellulose] results in decreased expression of WNK1 mRNA (PMID 36331819)
- [perfluorooctane sulfonic acid co-treated with Cellulose] results in decreased expression of WNT2 mRNA (PMID 36331819)
- [perfluorooctane sulfonic acid co-treated with Cellulose] results in decreased expression of WRNIP1 mRNA (PMID 36331819)
- [perfluorooctane sulfonic acid co-treated with Cellulose] results in decreased expression of WSB1 mRNA (PMID 36331819)
- [perfluorooctane sulfonic acid co-treated with Cellulose] results in decreased expression of WSB2 mRNA (PMID 36331819)
- [perfluorooctane sulfonic acid co-treated with Cellulose] results in decreased expression of WWC1 mRNA (PMID 36331819)
- [perfluorooctane sulfonic acid co-treated with Cellulose] results in increased expression of WWTR1 mRNA (PMID 36331819)
- [perfluorooctane sulfonic acid co-treated with Cellulose] results in decreased expression of XIAP mRNA (PMID 36331819)
- [perfluorooctane sulfonic acid co-treated with Cellulose] results in decreased expression of XLR4B mRNA (PMID 36331819)
- [perfluorooctane sulfonic acid co-treated with Cellulose] results in increased expression of XNDC1 mRNA (PMID 36331819)
- [perfluorooctane sulfonic acid co-treated with Cellulose] results in decreased expression of XPO1 mRNA (PMID 36331819)
- [perfluorooctane sulfonic acid co-treated with Cellulose] results in increased expression of XRCC4 mRNA (PMID 36331819)
- [perfluorooctane sulfonic acid co-treated with Cellulose] results in increased expression of XRCC5 mRNA (PMID 36331819)
- [perfluorooctane sulfonic acid co-treated with Cellulose] results in increased expression of XYLB mRNA (PMID 36331819)
- [perfluorooctane sulfonic acid co-treated with Cellulose] results in increased expression of YAF2 mRNA (PMID 36331819)
- [perfluorooctane sulfonic acid co-treated with Cellulose] results in decreased expression of YAP1 mRNA (PMID 36331819)
- [perfluorooctane sulfonic acid co-treated with Cellulose] results in decreased expression of YARS1 mRNA (PMID 36331819)
- [perfluorooctane sulfonic acid co-treated with Cellulose] results in increased expression of YBX3 mRNA (PMID 36331819)
- [perfluorooctane sulfonic acid co-treated with Cellulose] results in increased expression of YDJC mRNA (PMID 36331819)
- [perfluorooctane sulfonic acid co-treated with Cellulose] results in increased expression of YEATS4 mRNA (PMID 36331819)
- [perfluorooctane sulfonic acid co-treated with Cellulose] results in decreased expression of YES1 mRNA (PMID 36331819)
- [perfluorooctane sulfonic acid co-treated with Cellulose] results in decreased expression of YIPF3 mRNA (PMID 36331819)
- [perfluorooctane sulfonic acid co-treated with Cellulose] results in decreased expression of YIPF6 mRNA (PMID 36331819)
- [perfluorooctane sulfonic acid co-treated with Cellulose] results in increased expression of YJEFN3 mRNA (PMID 36331819)
- [perfluorooctane sulfonic acid co-treated with Cellulose] results in decreased expression of YKT6 mRNA (PMID 36331819)
- [perfluorooctane sulfonic acid co-treated with Cellulose] results in decreased expression of YLPM1 mRNA (PMID 36331819)
- [perfluorooctane sulfonic acid co-treated with Cellulose] results in decreased expression of YOD1 mRNA (PMID 36331819)
- [perfluorooctane sulfonic acid co-treated with Cellulose] results in increased expression of YPEL5 mRNA (PMID 36331819)
- [perfluorooctane sulfonic acid co-treated with Cellulose] results in increased expression of YWHAG mRNA (PMID 36331819)
- [perfluorooctane sulfonic acid co-treated with Cellulose] results in increased expression of YWHAH mRNA (PMID 36331819)
- [perfluorooctane sulfonic acid co-treated with Cellulose] results in increased expression of YWHAZ mRNA (PMID 36331819)
- [perfluorooctane sulfonic acid co-treated with Cellulose] results in decreased expression of ZAP70 mRNA (PMID 36331819)
- [perfluorooctane sulfonic acid co-treated with Cellulose] results in decreased expression of ZBTB16 mRNA (PMID 36331819)
- [perfluorooctane sulfonic acid co-treated with Cellulose] results in increased expression of ZBTB25 mRNA (PMID 36331819)
- [perfluorooctane sulfonic acid co-treated with Cellulose] results in decreased expression of ZBTB33 mRNA (PMID 36331819)
- [perfluorooctane sulfonic acid co-treated with Cellulose] results in decreased expression of ZBTB42 mRNA (PMID 36331819)
- [perfluorooctane sulfonic acid co-treated with Cellulose] results in decreased expression of ZBTB43 mRNA (PMID 36331819)
- [perfluorooctane sulfonic acid co-treated with Cellulose] results in decreased expression of ZBTB48 mRNA (PMID 36331819)
- [perfluorooctane sulfonic acid co-treated with Cellulose] results in decreased expression of ZBTB7A mRNA (PMID 36331819)
- [perfluorooctane sulfonic acid co-treated with Cellulose] results in decreased expression of ZBTB7B mRNA (PMID 36331819)
- [perfluorooctane sulfonic acid co-treated with Cellulose] results in decreased expression of ZBTB7C mRNA (PMID 36331819)
- [perfluorooctane sulfonic acid co-treated with Cellulose] results in increased expression of ZC2HC1C mRNA (PMID 36331819)
- [perfluorooctane sulfonic acid co-treated with Cellulose] results in decreased expression of ZC3H11A mRNA (PMID 36331819)
- [perfluorooctane sulfonic acid co-treated with Cellulose] results in decreased expression of ZC3H7A mRNA (PMID 36331819)
- [perfluorooctane sulfonic acid co-treated with Cellulose] results in decreased expression of ZC3HAV1 mRNA (PMID 36331819)
- [perfluorooctane sulfonic acid co-treated with Cellulose] results in decreased expression of ZCCHC2 mRNA (PMID 36331819)
- [perfluorooctane sulfonic acid co-treated with Cellulose] results in decreased expression of ZCCHC24 mRNA (PMID 36331819)
- [perfluorooctane sulfonic acid co-treated with Cellulose] results in increased expression of ZDHHC20 mRNA (PMID 36331819)
- [perfluorooctane sulfonic acid co-treated with Cellulose] results in decreased expression of ZDHHC9 mRNA (PMID 36331819)
- [perfluorooctane sulfonic acid co-treated with Cellulose] results in decreased expression of ZFC3H1 mRNA (PMID 36331819)
- [perfluorooctane sulfonic acid co-treated with Cellulose] results in decreased expression of ZFP146 mRNA (PMID 36331819)
- [perfluorooctane sulfonic acid co-treated with Cellulose] results in decreased expression of ZFP24 mRNA (PMID 36331819)
- [perfluorooctane sulfonic acid co-treated with Cellulose] results in decreased expression of ZFP280B mRNA (PMID 36331819)
- [perfluorooctane sulfonic acid co-treated with Cellulose] results in increased expression of ZFP280C mRNA (PMID 36331819)
- [perfluorooctane sulfonic acid co-treated with Cellulose] results in decreased expression of ZFP317 mRNA (PMID 36331819)
- [perfluorooctane sulfonic acid co-treated with Cellulose] results in decreased expression of ZFP335OS mRNA (PMID 36331819)
- [perfluorooctane sulfonic acid co-treated with Cellulose] results in decreased expression of ZFP367 mRNA (PMID 36331819)
- [perfluorooctane sulfonic acid co-treated with Cellulose] results in decreased expression of ZFP36L2 mRNA (PMID 36331819)
- [perfluorooctane sulfonic acid co-treated with Cellulose] results in increased expression of ZFP385B mRNA (PMID 36331819)
- [perfluorooctane sulfonic acid co-treated with Cellulose] results in decreased expression of ZFP395 mRNA (PMID 36331819)
- [perfluorooctane sulfonic acid co-treated with Cellulose] results in decreased expression of ZFP41 mRNA (PMID 36331819)
- [perfluorooctane sulfonic acid co-treated with Cellulose] results in decreased expression of ZFP410 mRNA (PMID 36331819)
- [perfluorooctane sulfonic acid co-treated with Cellulose] results in decreased expression of ZFP420 mRNA (PMID 36331819)
- [perfluorooctane sulfonic acid co-treated with Cellulose] results in decreased expression of ZFP422 mRNA (PMID 36331819)
- [perfluorooctane sulfonic acid co-treated with Cellulose] results in decreased expression of ZFP454 mRNA (PMID 36331819)
- [perfluorooctane sulfonic acid co-treated with Cellulose] results in decreased expression of ZFP456 mRNA (PMID 36331819)
- [perfluorooctane sulfonic acid co-treated with Cellulose] results in increased expression of ZFP51 mRNA (PMID 36331819)
- [perfluorooctane sulfonic acid co-treated with Cellulose] results in decreased expression of ZFP526 mRNA (PMID 36331819)
- [perfluorooctane sulfonic acid co-treated with Cellulose] results in decreased expression of ZFP551 mRNA (PMID 36331819)
- [perfluorooctane sulfonic acid co-treated with Cellulose] results in decreased expression of ZFP568 mRNA (PMID 36331819)
- [perfluorooctane sulfonic acid co-treated with Cellulose] results in decreased expression of ZFP574 mRNA (PMID 36331819)
- [perfluorooctane sulfonic acid co-treated with Cellulose] results in decreased expression of ZFP597 mRNA (PMID 36331819)
- [perfluorooctane sulfonic acid co-treated with Cellulose] results in decreased expression of ZFP598 mRNA (PMID 36331819)
- [perfluorooctane sulfonic acid co-treated with Cellulose] results in decreased expression of ZFP60 mRNA (PMID 36331819)
- [perfluorooctane sulfonic acid co-treated with Cellulose] results in decreased expression of ZFP609 mRNA (PMID 36331819)
- [perfluorooctane sulfonic acid co-treated with Cellulose] results in decreased expression of ZFP617 mRNA (PMID 36331819)
- [perfluorooctane sulfonic acid co-treated with Cellulose] results in increased expression of ZFP64 mRNA (PMID 36331819)
- [perfluorooctane sulfonic acid co-treated with Cellulose] results in decreased expression of ZFP652 mRNA (PMID 36331819)
- [perfluorooctane sulfonic acid co-treated with Cellulose] results in decreased expression of ZFP664 mRNA (PMID 36331819)
- [perfluorooctane sulfonic acid co-treated with Cellulose] results in decreased expression of ZFP667 mRNA (PMID 36331819)
- [perfluorooctane sulfonic acid co-treated with Cellulose] results in decreased expression of ZFP672 mRNA (PMID 36331819)
- [perfluorooctane sulfonic acid co-treated with Cellulose] results in increased expression of ZFP691 mRNA (PMID 36331819)
- [perfluorooctane sulfonic acid co-treated with Cellulose] results in decreased expression of ZFP703 mRNA (PMID 36331819)
- [perfluorooctane sulfonic acid co-treated with Cellulose] results in increased expression of ZFP706 mRNA (PMID 36331819)
- [perfluorooctane sulfonic acid co-treated with Cellulose] results in decreased expression of ZFP707 mRNA (PMID 36331819)
- [perfluorooctane sulfonic acid co-treated with Cellulose] results in decreased expression of ZFP72 mRNA (PMID 36331819)
- [perfluorooctane sulfonic acid co-treated with Cellulose] results in decreased expression of ZFP729A mRNA (PMID 36331819)
- [perfluorooctane sulfonic acid co-treated with Cellulose] results in decreased expression of ZFP74 mRNA (PMID 36331819)
- [perfluorooctane sulfonic acid co-treated with Cellulose] results in decreased expression of ZFP740 mRNA (PMID 36331819)
- [perfluorooctane sulfonic acid co-treated with Cellulose] results in decreased expression of ZFP770 mRNA (PMID 36331819)
- [perfluorooctane sulfonic acid co-treated with Cellulose] results in decreased expression of ZFP780B mRNA (PMID 36331819)
- [perfluorooctane sulfonic acid co-treated with Cellulose] results in increased expression of ZFP791 mRNA (PMID 36331819)
- [perfluorooctane sulfonic acid co-treated with Cellulose] results in increased expression of ZFP809 mRNA (PMID 36331819)
- [perfluorooctane sulfonic acid co-treated with Cellulose] results in increased expression of ZFP820 mRNA (PMID 36331819)
- [perfluorooctane sulfonic acid co-treated with Cellulose] results in decreased expression of ZFP821 mRNA (PMID 36331819)
- [perfluorooctane sulfonic acid co-treated with Cellulose] results in decreased expression of ZFP846 mRNA (PMID 36331819)
- [perfluorooctane sulfonic acid co-treated with Cellulose] results in decreased expression of ZFP866 mRNA (PMID 36331819)
- [perfluorooctane sulfonic acid co-treated with Cellulose] results in decreased expression of ZFP869 mRNA (PMID 36331819)
- [perfluorooctane sulfonic acid co-treated with Cellulose] results in decreased expression of ZFP871 mRNA (PMID 36331819)
- [perfluorooctane sulfonic acid co-treated with Cellulose] results in decreased expression of ZFP874A mRNA (PMID 36331819)
- [perfluorooctane sulfonic acid co-treated with Cellulose] results in decreased expression of ZFP9 mRNA (PMID 36331819)
- [perfluorooctane sulfonic acid co-treated with Cellulose] results in decreased expression of ZFP91 mRNA (PMID 36331819)
- [perfluorooctane sulfonic acid co-treated with Cellulose] results in increased expression of ZFP938 mRNA (PMID 36331819)
- [perfluorooctane sulfonic acid co-treated with Cellulose] results in decreased expression of ZFP94 mRNA (PMID 36331819)
- [perfluorooctane sulfonic acid co-treated with Cellulose] results in decreased expression of ZFP944 mRNA (PMID 36331819)
- [perfluorooctane sulfonic acid co-treated with Cellulose] results in decreased expression of ZFP949 mRNA (PMID 36331819)
- [perfluorooctane sulfonic acid co-treated with Cellulose] results in increased expression of ZFP951 mRNA (PMID 36331819)
- [perfluorooctane sulfonic acid co-treated with Cellulose] results in decreased expression of ZFP953 mRNA (PMID 36331819)
- [perfluorooctane sulfonic acid co-treated with Cellulose] results in increased expression of ZFP979 mRNA (PMID 36331819)
- [perfluorooctane sulfonic acid co-treated with Cellulose] results in increased expression of ZFP984 mRNA (PMID 36331819)
- [perfluorooctane sulfonic acid co-treated with Cellulose] results in increased expression of ZFP992 mRNA (PMID 36331819)
- [perfluorooctane sulfonic acid co-treated with Cellulose] results in decreased expression of ZFP994 mRNA (PMID 36331819)
- [perfluorooctane sulfonic acid co-treated with Cellulose] results in increased expression of ZFPL1 mRNA (PMID 36331819)
- [perfluorooctane sulfonic acid co-treated with Cellulose] results in decreased expression of ZFPM1 mRNA (PMID 36331819)
- [perfluorooctane sulfonic acid co-treated with Cellulose] results in increased expression of ZFR2 mRNA (PMID 36331819)
- [perfluorooctane sulfonic acid co-treated with Cellulose] results in decreased expression of ZFYVE1 mRNA (PMID 36331819)
- [perfluorooctane sulfonic acid co-treated with Cellulose] results in decreased expression of ZFYVE16 mRNA (PMID 36331819)
- [perfluorooctane sulfonic acid co-treated with Cellulose] results in increased expression of ZFYVE21 mRNA (PMID 36331819)
- [perfluorooctane sulfonic acid co-treated with Cellulose] results in decreased expression of ZHX3 mRNA (PMID 36331819)
- [perfluorooctane sulfonic acid co-treated with Cellulose] results in decreased expression of ZKSCAN17 mRNA (PMID 36331819)
- [perfluorooctane sulfonic acid co-treated with Cellulose] results in decreased expression of ZKSCAN6 mRNA (PMID 36331819)
- [perfluorooctane sulfonic acid co-treated with Cellulose] results in decreased expression of ZMPSTE24 mRNA (PMID 36331819)
- [perfluorooctane sulfonic acid co-treated with Cellulose] results in increased expression of ZMYND12 mRNA (PMID 36331819)
- [perfluorooctane sulfonic acid co-treated with Cellulose] results in increased expression of ZNRD2 mRNA (PMID 36331819)
- [perfluorooctane sulfonic acid co-treated with Cellulose] results in increased expression of ZPR1 mRNA (PMID 36331819)
- [perfluorooctane sulfonic acid co-treated with Cellulose] results in decreased expression of ZSCAN21 mRNA (PMID 36331819)
- [perfluorooctane sulfonic acid co-treated with Cellulose] results in decreased expression of ZSCAN25 mRNA (PMID 36331819)
- [perfluorooctane sulfonic acid co-treated with Cellulose] results in increased expression of ZSWIM7 mRNA (PMID 36331819)
- [perfluorooctane sulfonic acid co-treated with Cellulose] results in decreased expression of ZW10 mRNA (PMID 36331819)
- [perfluorooctane sulfonic acid co-treated with Cellulose] results in increased expression of ZWINT mRNA (PMID 36331819)
- [perfluorooctane sulfonic acid co-treated with Cellulose] results in increased expression of ZYX mRNA (PMID 36331819)
- [perfluorooctane sulfonic acid co-treated with Cellulose] results in decreased expression of ZZEF1 mRNA (PMID 36331819)

Effects on cell and tissue processes:
- [Dietary Fats co-treated with Dietary Sucrose co-treated with Sodium, Dietary co-treated with Cellulose deficiency co-treated with Folic Acid deficiency co-treated with Vitamin E deficiency co-treated with Vitamin D deficiency co-treated with Starch deficiency] affects regulation of DNA methylation, in Tail (PMID 27496716)
- [[Dietary Fats co-treated with Dietary Sucrose co-treated with Sodium, Dietary co-treated with Cellulose deficiency co-treated with Folic Acid deficiency co-treated with Vitamin E deficiency co-treated with Vitamin D deficiency co-treated with Starch deficiency] affects regulation of DNA methylation] which results in decreased methylation of ESR1 gene, in Tail (PMID 27496716)
- [[Dietary Fats co-treated with Dietary Sucrose co-treated with Sodium, Dietary co-treated with Cellulose deficiency co-treated with Folic Acid deficiency co-treated with Vitamin E deficiency co-treated with Vitamin D deficiency co-treated with Starch deficiency] affects regulation of DNA methylation] which results in increased methylation of IGF2 gene, in Tail (PMID 27496716)
